Ortholog: flavonol synthase
KEGG ortholog K05278
Symbol: FLS
EC: 1.14.20.6

## Reactions catalysed
  Taxifolin + 2-Oxoglutarate + Oxygen <=> Quercetin + Succinate + CO2 + H2O (R02160)
  Dihydrokaempferol + 2-Oxoglutarate + Oxygen <=> Kaempferol + Succinate + CO2 + H2O (R03126)
  Dihydromyricetin + 2-Oxoglutarate + Oxygen <=> Myricetin + Succinate + CO2 + H2O (R06539)
  Pinobanksin + 2-Oxoglutarate + Oxygen <=> Galangin + Succinate + CO2 + H2O (R08082)

## Pathways
  Flavonoid biosynthesis (map00941)
  Metabolic pathways (map01100)
  Biosynthesis of secondary metabolites (map01110)

## Functional classification
  Enzymes > 1. Oxidoreductases > 1.14  Acting on paired donors, with incorporation or reduction of molecular oxygen > 1.14.20  With 2-oxoglutarate as one donor, and the other dehydrogenated > 1.14.20.6  flavonol synthase

## Genes in model organisms
  Arabidopsis thaliana (thale cress): FLS1, FLS6, FLS2, FLS3, FLS4, FLS5
  Oryza sativa japonica (Japanese rice): 4330843

## Cross-references
  GO: 0045431

## References
  Wellmann F et al. Functional expression and mutational analysis of flavonol synthase from Citrus unshiu. Eur J Biochem 269:4134-42 (2002) doi:10.1046/j.1432-1033.2002.03108.x
